JPT1 (hematological and neurological expressed 1)
Signalling relations curated in SPIKE. Organism: Homo sapiens.

- Upstream: MYC activates (+) JPT1 by transcription regulation. MYC putative target genes [Zeller 2006, PMID 17093053]
- Interacts with: ARHGAP44 (Y2H) [PMID 16169070]; SFPQ (IP) [PMID 16169070]